AMP biosynthesis via de novo pathway in Dehalococcoides mccartyi (strain ATCC BAA-2266 / KCTC 15142 / 195) (Dehalococcoides ethenogenes (strain 195))

Class: Purine metabolism

Sub-pathway: AMP from IMP
Step 1 of 2: Adenylosuccinate synthetase, gene purA (DET0976), UniProt Q3Z7V0, EC 6.3.4.4
  IMP + L-aspartate + GTP = N(6)-(1,2-dicarboxyethyl)-AMP + GDP + phosphate + 2 H(+) [RHEA:15753]
  Cofactors: Mg(2+)
  Location: Cytoplasm
  Evidence for the pathway: by sequence model
